perfluorooctanoic acid
Macaca mulatta, Comparative Toxicogenomics Database, MeSH C023036

Perfluorooctanoic acid results in decreased expression of mRNA:
- ACTA1, ADAMTS20, ADM, AK4, ANKRD1, BHLHE40, BHLHE41, CCDC184, CHL1, CLDN14, DHCR24, EGLN1, FAM162A, HELZ, HERC3, HK2, HMGCS1, IGFBP5, KCTD12, KDM3A, LCP1, LRRC58, MAP3K1, MKRN3, NRN1, P4HA1, PFKFB4, PTPRB, PTX3, RAB2B, RIMKLA, RIOK3, SAP30, SERPINB6, SERPINE1, SLC2A1, SLFN5, STC1, TFRC, TNIP1, UPRT, ZNF395, ZNF850 (PMID 27614199)
- CEACAM6, CXCL2, DTX3L, EDN1, IFI27, IL1RL1, KLF7, MME, NEXN, PARP9, SCEL (PMID 29505797)

Perfluorooctanoic acid results in increased expression of mRNA:
- DNAJB6, EGR1, FAIM, FAM107A, FOS, FOSB, GSTK1, KLF15, PARP12, RPUSD3, TRIB3, ZNF280D (PMID 27614199)
- ARHGAP22, CRB3 (PMID 29505797)
